# Trp_leader regulon

Organism: Citrobacter koseri ATCC BAA-895
Source: RegPrecise 3
Regulator type: RNA regulatory element
Size: 5 genes in 1 operons
Method: comparative genomics reconstruction; positions are relative to the first gene's start codon

Regulated operons:
- trpE-trpGD-trpC-trpB-trpA. Element: GCACGGTTGGTGGCG... at -107 (score 86.2). Genes: trpE (CKO_01340): Anthranilate synthase, aminase component (EC 4.1.3.27); trpGD (CKO_01339): Anthranilate synthase, amidotransferase component (EC 4.1.3.27) / Anthranilate phosphoribosyltransferase (EC 2.4.2.18) # TrpAb/TrpB; trpC (CKO_01338): Indole-3-glycerol phosphate synthase (EC 4.1.1.48) / Phosphoribosylanthranilate isomerase (EC 5.3.1.24); trpB (CKO_01337): Tryptophan synthase beta chain (EC 4.2.1.20); trpA (CKO_01336): Tryptophan synthase alpha chain (EC 4.2.1.20).

Biological process: Tryptophan biosynthesis
Regulator family: RF00513
Regulog: Trp_leader - Enterobacteriales
